# YY1-Notch1 complex

Organism: Homo sapiens

## Subunits
Neurogenic locus notch homolog protein 1 (NOTCH1, UniProt P46531). Functions as a receptor for membrane-bound ligands Jagged1, Jagged2 and Delta1 to regulate cell-fate determination. Upon ligand activation through the released notch intracellular domain (NICD) it forms a transcriptional activator complex with RBP-J kappa and activates genes of the enhancer of split locus. Affects the implementation of differentiation, proliferation and apoptotic programs. May be important for normal lymphocyte function. In altered form, may contribute to transformation or progression in some T-cell neoplasms. Involved in the maturation of both CD4+ and CD8+ cells in the thymus. May be important for follicular differentiation and possibly cell fate selection within the follicle. During cerebellar development, may function as a receptor for neuronal DNER and may be involved in the differentiation of Bergmann glia
Transcriptional repressor protein YY1 (YY1, UniProt P25490). Multifunctional transcription factor that exhibits positive and negative control on a large number of cellular and viral genes by binding to sites overlapping the transcription start site. Binds to the consensus sequence 5'-CCGCCATNTT-3'; some genes have been shown to contain a longer binding motif allowing enhanced binding; the initial CG dinucleotide can be methylated greatly reducing the binding affinity. The effect on transcription regulation is depending upon the context in which it binds and diverse mechanisms of action include direct activation or repression, indirect activation or repression via cofactor recruitment, or activation or repression by disruption of binding sites or conformational DNA changes. Its activity is regulated by transcription factors and cytoplasmic proteins that have been shown to abrogate or completely inhibit YY1-mediated activation or repression. For example, it acts as a repressor in absence of adenovirus E1A protein but as an activator in its presence. Acts synergistically with the SMAD1 and SMAD4 in bone morphogenetic protein (BMP)-mediated cardiac-specific gene expression (PubMed:15329343). Binds to SMAD binding elements (SBEs) (5'-GTCT/AGAC-3') within BMP response element (BMPRE) of cardiac activating regions. May play an important role in development and differentiation. Proposed to recruit the PRC2/EED-EZH2 complex to target genes that are transcriptional repressed. Involved in DNA repair. In vitro, binds to DNA recombination intermediate structures (Holliday junctions).